Glycan: (Gal)2 (GalNAc)1 (Glc)1 (GlcNAc)1 (Neu5Ac)1 (Cer)1
KEGG glycan G04920

[Properties]
- Mass: 1184.1 (Cer)
- Composition: (Gal)2 (GalNAc)1 (Glc)1 (GlcNAc)1 (Neu5Ac)1 (Cer)1

[Cross-references]
- CCSD
- GlyTouCan: G16496QP
- JCGGDB: JCGG-STR000600

[References]
- DeGasperi R et al. Isolation and characterization of gangliosides with hybrid neolacto-ganglio-type sugar chains. J Biol Chem 262:17149-55 (1987) PMID:3680292
